# BRCA2
Type: protein
Organism: Homo sapiens
Identifier: P51587
Protein name: Breast cancer type 2 susceptibility protein

Targets:
- BRCA2 up-regulates POLH by binding. PMID 24485656
- BRCA2 up-regulates the activity of RAD51 by binding. PMID 17515904
- BRCA2 is a component of BRCC ubiquitin ligase complex (complex). PMID 14636569
- BRCA2 is a component of D1-D2-G-X3 complex (complex). PMID 18212739